Organism: Homo sapiens
Source: HPA subcellular, main location

Members (3):
- BLMH, PLEKHA2, SVBP

Category: Cytosol;Nuclear bodies;Nucleoplasm